Dikicioglu2018 - Genome-scale metabolic model of Saccharomyces cerevisiae including comprehensive iron metabolism network (BioModels MODEL1709260000): Isoquinoline alkaloid biosynthesis
Organism: Saccharomyces cerevisiae S288C
3 reactions and 3 genes.
The model assigns no subsystems; reactions are grouped by the KEGG pathway of their KEGG reaction, so a group may be only a fragment of its pathway.

reaction | equation | compartment | EC | gene rule | PMID
tyrosine transaminase | 3-(4-hydroxyphenyl)pyruvate + L-glutamate <=> 2-oxoglutarate + L-tyrosine | cytoplasm | - | ARO8 [YGL202W] | 9491082, 9491083
tyrosine transaminase | 3-(4-hydroxyphenyl)pyruvate + L-alanine <=> pyruvate + L-tyrosine | cytoplasm | - | ARO9 [YHR137W] | 9491082, 9491083
tyrosine transaminase | 3-(4-hydroxyphenyl)pyruvate + L-glutamate => 2-oxoglutarate + L-tyrosine | peroxisome | - | AAT2 [YLR027C] | -